Curated chemical-gene interactions, Comparative Toxicogenomics Database
Organism: Oreochromis niloticus

Interactions in context:
- [Hexachlorobenzene co-treated with Hexachlorocyclohexane co-treated with Polychlorinated Biphenyls co-treated with the compound co-treated with 2,4,6-trichlorophenol] results in increased expression of CYP1A protein (PMID 16152969)

Compound: 2,4-dichlorophenol (MeSH C004762)
